Category: Mature monocytes
Organism: Homo sapiens
Source: UniProt tissue, tissue

Members (3):
1. MS4A7, TREM1, TYROBP